superpathway of C28 brassinosteroid biosynthesis

Organisms with evidence: Arabidopsis thaliana col
Source: MetaCyc
The source copy stores no step order; order and directions below are inferred from shared metabolites.

Reaction steps:
1. campesterol => campest-4-en-3β-ol (EC 5.3.3.1; RXN-709)
   enzyme: Δ5-Δ4-isomerase, gene not recorded
2. campest-4-en-3β-ol + NAD+ => campest-4-en-3-one + NADH + H+ (EC 1.1.1.357; RXN-710)
   enzyme: 3β-hydroxysteroid dehydrogenase, gene not recorded
3. H+ + campest-4-en-3-one + NADPH => (5α)-campestan-3-one + NADP+ (EC 1.3.1.22; RXN-711)
   enzyme: campest-4-en-3-one,NADPH:steroid 5α-reductase [Arabidopsis thaliana], encoded by DET2 (At2g38050)
4. (5α)-campestan-3-one + a reduced unknown electron carrier => campestanol + an oxidized unknown electron carrier (EC 1.1.-.-; RXN-712)
   no enzyme is linked to this step in the database
5. campestanol + oxygen + a reduced unknown electron carrier => (6α)-hydroxycampestanol + H2O + an oxidized unknown electron carrier (EC 1.14.99.-; RXN-713)
   no enzyme is linked to this step in the database
6. (6α)-hydroxycampestanol + an oxidized unknown electron carrier => 6-oxocampestanol + a reduced unknown electron carrier (RXN-714)
   no enzyme is linked to this step in the database
7. 6-oxocampestanol + oxygen + a reduced [NADPH-hemoprotein reductase] => cathasterone + H2O + an oxidized [NADPH-hemoprotein reductase] (EC 1.14.14.178; RXN-715)
   enzyme: 6-oxocampestanol hydroxylase [Arabidopsis thaliana], encoded by CYP90B1 (At3g50660)
8. cathasterone + oxygen + a reduced [NADPH-hemoprotein reductase] => teasterone + H2O + an oxidized [NADPH-hemoprotein reductase] (EC 1.14.14.147; RXN-716)
   enzyme: cathasterone hydroxylase [Arabidopsis thaliana], encoded by CYP90A1 (At5g05690)
9. campestanol + oxygen + a reduced [NADPH-hemoprotein reductase] => 6-deoxocathasterone + H2O + an oxidized [NADPH-hemoprotein reductase] (EC 1.14.14.178; RXN-773)
   enzyme: campestanol hydroxylase [Arabidopsis thaliana], encoded by CYP90B1 (At3g50660)
   follows step 4
10. 6-deoxocathasterone + oxygen + a reduced [NADPH-hemoprotein reductase] => 6-deoxoteasterone + H2O + an oxidized [NADPH-hemoprotein reductase] (EC 1.14.14.147; RXN-774)
   enzyme: 6-deoxocathasterone hydroxylase [Arabidopsis thaliana], encoded by CYP90A1 (At5g05690)
11. 6-deoxoteasterone + oxygen + a reduced [NADPH-hemoprotein reductase] => 6-hydroxyteasterone + H2O + an oxidized [NADPH-hemoprotein reductase] (EC 1.14.14; RXN-11536)
   enzyme: 6-deoxoteasterone 6-hydroxylase [Arabidopsis thaliana], encoded by CYP85A2 (At3g30180), CYP85A1 (At5g38970)
12. 6-hydroxyteasterone + a reduced [NADPH-hemoprotein reductase] + oxygen => teasterone + an oxidized [NADPH-hemoprotein reductase] + 2 H2O (EC 1.14.19; RXN-16172)
   enzyme: 6-hydroxyteasterone 6-dehydrogenase [Arabidopsis thaliana], encoded by CYP85A2 (At3g30180), CYP85A1 (At5g38970)
13. teasterone + a reduced [NADPH-hemoprotein reductase] + oxygen => 3-dehydroteasterone + an oxidized [NADPH-hemoprotein reductase] + 2 H2O (EC 1.14.19.79; RXN-717)
   no enzyme is linked to this step in the database
   follows step 8
14. 6-deoxoteasterone + oxygen + a reduced [NADPH-hemoprotein reductase] => 3-dehydro-6-deoxoteasterone + 2 H2O + an oxidized [NADPH-hemoprotein reductase] (EC 1.14.19.79; RXN-775)
   enzyme: 6-deoxoteasterone 3-dehydrogenase, gene not recorded
   follows step 10
15. campesterol + oxygen + a reduced [NADPH-hemoprotein reductase] => (22α)-hydroxy-campesterol + H2O + an oxidized [NADPH-hemoprotein reductase] (EC 1.14.14.178; RXN-4225)
   enzyme: campesterol,NADPH:oxygen oxidoreductase [Arabidopsis thaliana], encoded by CYP90B1 (At3g50660)
16. (22α)-hydroxy-campesterol + oxygen + a reduced [NADPH-hemoprotein reductase] => (22α)-hydroxy-campest-4-en-3-one + 2 H2O + an oxidized [NADPH-hemoprotein reductase] (EC 1.14.19.79; RXN-4226)
   enzyme: (22S)-22-hydroxycampesterol 3-dehydrogenase [Arabidopsis thaliana], encoded by SAX1
17. (22α)-hydroxy-campest-4-en-3-one + a reduced [NADPH-hemoprotein reductase] + oxygen => (22R,23R)-22,23-dihydroxy-campest-4-en-3-one + an oxidized [NADPH-hemoprotein reductase] + H2O (EC 1.14.14.147; RXN-11530)
   enzyme: (22S)-22-hydroxy-campest-4-en-3-one C-23 hydroxylase [Arabidopsis thaliana], encoded by CYP90D1 (At3g13730), CYP90C1 (At4g36380)
18. (22R,23R)-22,23-dihydroxy-campest-4-en-3-one + NADPH + H+ => 3-dehydro-6-deoxoteasterone + NADP+ (EC 1.3.1.22; RXN-11534)
   enzyme: (22R,23R)-22,23-dihydroxy-campest-4-en-3-one 4-dehydrogenase, gene not recorded
19. H+ + (22α)-hydroxy-campest-4-en-3-one + NADPH => (22S,24R)-22-hydroxy-5α-ergostan-3-one + NADP+ (EC 1.3.1.22; RXN-4229)
   enzyme: 22α-hydroxy-campest-4-en-3-one,NADPH:steroid 5α-reductase [Arabidopsis thaliana], encoded by DET2 (At2g38050)
   follows step 16
20. (22S,24R)-22-hydroxy-5α-ergostan-3-one + oxygen + a reduced [NADPH-hemoprotein reductase] => 3-dehydro-6-deoxoteasterone + an oxidized [NADPH-hemoprotein reductase] + H2O (EC 1.14.14.147; RXN-11101)
   enzyme: (22S)-22-hydroxy-5alpha-campestan-3-one C-23 hydroxylase [Arabidopsis thaliana], encoded by CYP90C1 (At4g36380), CYP90D1 (At3g13730)
21. 3-dehydro-6-deoxoteasterone + oxygen + a reduced [NADPH-hemoprotein reductase] => 3-dehydro-6-hydroxyteasterone + H2O + an oxidized [NADPH-hemoprotein reductase] (EC 1.14.14; RXN-11535)
   enzyme: 3-dehydro-6-deoxoteasterone 6-hydroxylase [Arabidopsis thaliana], encoded by CYP85A1 (At5g38970)
   enzyme: 3-dehydro-6-oxoteasterone 6-hydroxylase [Arabidopsis thaliana], encoded by CYP85A2 (At3g30180)
   follows step 14, 18
22. 3-dehydro-6-hydroxyteasterone + a reduced [NADPH-hemoprotein reductase] + oxygen => 3-dehydroteasterone + an oxidized [NADPH-hemoprotein reductase] + 2 H2O (EC 1.14.19; RXN-16173)
   enzyme: 3-dehydro-6-hydroxyteasterone 6-dehydrogenase [Arabidopsis thaliana], encoded by CYP85A2 (At3g30180), CYP85A1 (At5g38970)
23. 3-dehydroteasterone + a reduced unknown electron carrier => typhasterol + an oxidized unknown electron carrier (EC 1.1.99.M2; RXN-718)
   no enzyme is linked to this step in the database
   follows step 13
24. 3-dehydro-6-deoxoteasterone + a reduced unknown electron carrier => 6-deoxotyphasterol + an oxidized unknown electron carrier (EC 1.1.99.M2; RXN-776)
   no enzyme is linked to this step in the database
   follows step 14, 18, 20
25. a reduced unknown electron carrier + (22S,24R)-22-hydroxy-5α-ergostan-3-one => 3-epi-6-deoxocathasterone + an oxidized unknown electron carrier (EC 1.1.99.M2; RXN-11532)
   no enzyme is linked to this step in the database
   follows step 19
26. 3-epi-6-deoxocathasterone + a reduced [NADPH-hemoprotein reductase] + oxygen => 6-deoxotyphasterol + an oxidized [NADPH-hemoprotein reductase] + H2O (EC 1.14.14.147; RXN-11531)
   enzyme: 3-epi-6-deoxocathasterone C-23 hydroxylase [Arabidopsis thaliana], encoded by CYP90D1 (At3g13730), CYP90C1 (At4g36380)
27. 6-deoxotyphasterol + oxygen + a reduced [NADPH-hemoprotein reductase] => 6-hydroxytyphasterol + H2O + an oxidized [NADPH-hemoprotein reductase] (EC 1.14.14; RXN-4241)
   enzyme: 6-deoxotyphasterol 6-hydroxylase [Arabidopsis thaliana], encoded by CYP85A2 (At3g30180), CYP85A1 (At5g38970)
   follows step 24
28. 6-hydroxytyphasterol + a reduced [NADPH-hemoprotein reductase] + oxygen => typhasterol + an oxidized [NADPH-hemoprotein reductase] + 2 H2O (EC 1.14.19; RXN-16171)
   enzyme: 6-hydroxytyphasterol 6-dehydrogenase [Arabidopsis thaliana], encoded by CYP85A1 (At5g38970), CYP85A2 (At3g30180)
29. typhasterol + oxygen + a reduced [NADPH-hemoprotein reductase] => castasterone + H2O + an oxidized [NADPH-hemoprotein reductase] (EC 1.14.14.M54; RXN-719)
   enzyme: typhasterol C-23 hydroxylase [Arabidopsis thaliana], encoded by CYP90C1 (At4g36380), CYP90D1 (At3g13730)
   follows step 23
30. 6-deoxotyphasterol + oxygen + a reduced [NADPH-hemoprotein reductase] => 6-deoxocastasterone + H2O + an oxidized [NADPH-hemoprotein reductase] (EC 1.14.14.M54; RXN-777)
   enzyme: 6-deoxotyphasterol C-23 hydroxylase [Arabidopsis thaliana], encoded by CYP90C1 (At4g36380), CYP90D1 (At3g13730)
   follows step 24, 26
31. 6-deoxocastasterone + oxygen + a reduced [NADPH-hemoprotein reductase] => 6α-hydroxy-castasterone + H2O + an oxidized [NADPH-hemoprotein reductase] (EC 1.14.14; RXN-778)
   enzyme: 6-deoxocastasterone 6-hydroxylase [Arabidopsis thaliana], encoded by CYP85A2 (At3g30180), CYP85A1 (At5g38970)
32. 6α-hydroxy-castasterone + a reduced [NADPH-hemoprotein reductase] + oxygen => castasterone + an oxidized [NADPH-hemoprotein reductase] + 2 H2O (EC 1.14.19; RXN-779)
   enzyme: 6α-hydroxy-castasterone 6-dehydrogenase [Arabidopsis thaliana], encoded by CYP85A2 (At3g30180)
   enzyme: 6-hydroxy-castasterone 6-dehydrogenase [Arabidopsis thaliana], encoded by CYP85A1 (At5g38970)
   enzyme: castasterone synthase [Solanum lycopersicum], encoded by CYP85A3 (Q50LE0)
33. castasterone + a reduced [NADPH-hemoprotein reductase] + oxygen => brassinolide + an oxidized [NADPH-hemoprotein reductase] + H2O (EC 1.14.14.180; RXN-720)
   enzyme: brassinolide synthase [Solanum lycopersicum], encoded by CYP85A3 (Q50LE0)
   enzyme: brassinolide synthase [Arabidopsis thaliana], encoded by CYP85A2 (At3g30180)
   follows step 29
34. typhasterol + a reduced [NADPH-hemoprotein reductase] + oxygen => 7-oxatyphasterol + an oxidized [NADPH-hemoprotein reductase] + H2O (EC 1.14.14.180; RXN-11538)
   enzyme: 7-oxatyphasterol synthase [Arabidopsis thaliana], encoded by CYP85A2 (At3g30180)
   follows step 23, 28
35. teasterone + a reduced [NADPH-hemoprotein reductase] + oxygen => 7-oxateasterone + an oxidized [NADPH-hemoprotein reductase] + H2O (EC 1.14.14.180; RXN-11537)
   enzyme: 7-oxateasterone synthase [Arabidopsis thaliana], encoded by CYP85A2 (At3g30180)
   follows step 8, 12
36. 7-oxateasterone => 7-oxatyphasterol (RXN-11539)
   no enzyme is linked to this step in the database

Genes (9): DET2, CYP90B1, CYP90A1, CYP85A2, CYP85A1, SAX1, CYP90D1, CYP90C1, CYP85A3

Identifier: PWY-6544
Sub-pathways: brassinolide biosynthesis II
Expected taxonomic range: Viridiplantae
References: PMID 18685225, 17138693, 12529536

Summary:
Brassinosteroids (BRs) are steroidal hormones that regulate the growth and development of plants. The most abundant and widely occurring BRs are C28 steroids, and among them, brassinolide (BL) is the most biologically active one. The biosynthesis pathway of BL was initially elucidated by extensive metabolic studies which suggested parallel-branched pathways, namely the early and late C-6 oxidation pathways (brassinosteroid biosynthesis I). In all plant species examined to date, the 6-deoxo intermediates are predominant indicating that the late C-6 oxidation branch is the main route. Following the identification and biochemical characterization of CYP P450s involved in BR biosynthesis, an early C-22 oxidation branch (brassinosteroid biosynthesis II) was proposed which was indicated to be the dominant route leading to BL biosynthesis. More recently, a new shortcut via C-23 hydroxylation following C-22 oxidation was demonstrated (brassinosteroid biosynthesis II). Additional modifications (for example, lactonization) of the intermediates have also been reported [PMID 18685225]. The BL biosynthesis pathway may be best represented as a grid where substantial interconnections between the different proposed routes exist [PMID 17138693, 12529536].
